# Succinate-acetate/proton symporter SatP (satP, b0010, UniProt P0AC98)

Organism: Escherichia coli K-12 MG1655
General function: succinate transmembrane transport
Specific function: Uptake of acetate and succinate. Transport is energetically dependent on the protonmotive force.

## Gene Ontology
Function: acetate transmembrane transport; acetate:proton symporter activity; integral component of membrane; plasma membrane; proton transport; succinate transmembrane transport